Pathway figure: Summary of extrinsic, intrinsic and membrane stress apoptotic pathways
Paper: The paradox role of caspase cascade in ionizing radiation therapy. Najmeh Rahmanian, et al. J Biomed Sci. 2016;23:88. PMC5142153, F1
Automatic matches of the figure's words to Homo sapiens gene names (unchecked): FADD, ATM, BAX, MDM2
Automatic matches of the figure's words to Mus musculus gene names (unchecked): Fadd, Atm, Bax, Mdm2

Caption: A summary of extrinsic, intrinsic and membrane stress apoptotic pathways. a DNA damages lead to activation of p53 that promotes the expression of pro-apoptotic proteins such as BAX and consequently permeabilization of the outer membrane of mitochondria and release of cytochrome C followed by formation of a large multieric complex namely Apoptosom through participation of cytochrome C, dATP and apoptotic protease-activating factor-1 (APAF-1). b Activation of p53 by ionizing radiation leads to downstream transactivation of death receptor and death ligand that trigger extrinsic apoptotic pathway followed by complex formation between death receptor and its cognate ligand. Complex formation results in receptor trimerization and consequently formation of death inducing signal complex (DISC) by participation of FADD (Fas-associated death domain) mediated by DD (death domain). c Apoptosis might be prompted by production of ceramide as a second messanger which is activated by double strand breaks (DSBs) and reactive oxygen species (ROS) and as a result activation of sphingomyelinase followed by hydrolysis of sphyngomyelin and release of ceramide. The outcome of apoptosis is caspase activation which results in cell death due to production of apoptosome, death inducing signaling complex (DISC) and ceramide in intrinsic, extrinsic and memberane stress apoptotic pathways, respectively
